D-arabino-hex-3-ulose-6-phosphate isomerase
KEGG reaction R09780

## Equation
D-arabino-Hex-3-ulose 6-phosphate <=> beta-D-Fructose 6-phosphate

## Compounds
* beta-D-Fructose 6-phosphate (C05345, C6H13O9P)
* D-arabino-Hex-3-ulose 6-phosphate (C06019, C6H13O9P)

## Substrate-product pairs
* beta-D-Fructose 6-phosphate / D-arabino-Hex-3-ulose 6-phosphate (RC00377)

## Enzymes
* 6-phospho-3-hexuloisomerase (EC 5.3.1.27)

## Orthologs
* 6-phospho-3-hexuloisomerase (hxlB, K08094)
* 3-hexulose-6-phosphate synthase / 6-phospho-3-hexuloisomerase (hps-phi, K13831)
